SahR regulon
Sphingobium japonicum UT26S, RegPrecise 3

Biological process: Methionine metabolism
Effector: S-adenosylhomocysteine
Regulator family: ArsR
Regulator locus tag: SJA_C1-29170
Regulog: SahR - Sphingomonadales
Regulator type: Transcription factor
Regulation mode: repressor
Size: 6 genes in 3 operons
Method: comparative genomics reconstruction; positions are relative to the first gene's start codon

Regulated operons:
Operon metK
  Site: ACATAAACTTTTCTTTATGT at -53 (score 5.8)
  metK (SJA_C1-12140): S-adenosylmethionine synthetase (EC 2.5.1.6)
Operon ahcY
  Site: ACATAAAGAAAACTTTATAT at -120 (score 6.1)
  ahcY (SJA_C1-16830): Adenosylhomocysteinase (EC 3.3.1.1)
Operon sahR-metF-metH2-metH
  Site: ATATAAAGATTTCTTTATAT at -29 (score 6.8)
  sahR (SJA_C1-29170): Transcriptional regulator of methionine metabolism, ArsR family
  metF (SJA_C1-29160): 5,10-methylenetetrahydrofolate reductase (EC 1.5.1.20)
  metH2 (SJA_C1-29150): 5-methyltetrahydrofolate--homocysteine methyltransferase (EC 2.1.1.13)
  metH (SJA_C1-29140): 5-methyltetrahydrofolate--homocysteine methyltransferase (EC 2.1.1.13)
